Pyridostigmine Bromide
Bos taurus, Comparative Toxicogenomics Database, MeSH D011729

Interactions in context:
- Pyridostigmine Bromide inhibits the reaction [diazoxon results in decreased activity of ACHE protein] (PMID 21972196)
- Pyridostigmine Bromide inhibits the reaction [Isoflurophate results in decreased activity of ACHE protein] (PMID 21972196)
- Pyridostigmine Bromide inhibits the reaction [O,O-diethyl O-3,5,6-trichloro-2-pyridyl phosphate results in decreased activity of ACHE protein] (PMID 21972196)
- Pyridostigmine Bromide inhibits the reaction [Paraoxon results in decreased activity of ACHE protein] (PMID 21972196)
